Blood Glucose
organism not stated, Comparative Toxicogenomics Database, MeSH D001786

Interactions in context:
- [SMAD5 gene mutant form results in decreased expression of and results in decreased phosphorylation of AKT2 protein] inhibits the reaction [INS1 protein results in increased uptake of Blood Glucose] (PMID 20079400)
- SMAD5 gene mutant form inhibits the reaction [INS1 protein results in increased uptake of Blood Glucose] (PMID 20079400)
